prostratin
organism not stated, Comparative Toxicogenomics Database, MeSH C070999

Effects on cell and tissue processes:
- prostratin promotes the reaction [(+)-JQ1 compound results in increased release from viral latency], in Cell Line (PMID 23041316)
